an alpha-Kdo-(2->4)-alpha-Kdo-(2->6)-(acyl)-[lipid IVA] (cpd44986) in ModelSEED biochemistry

formula C45H63N2O38P2R5, charge -6; SMILES *C[C@@H](O)CC(=O)N[C@H]1[C@@H](OP(=O)([O-])[O-])O[C@H](CO[C@@H]2O[C@H](CO[C@]3(C(=O)[O-])C[C@@H](O[C@]4(C(=O)[O-])C[C@@H](O)[C@@H](O)[C@@H]([C@H](O)CO)O4)[C@@H](O)[C@@H]([C@H](O)CO)O3)[C@@H](OP(=O)([O-])[O-])[C@H](OC(=O)C[C@H](O)C*)[C@H]2NC(=O)C[C@@H](C*)OC(*)=O)[C@@H](O)[C@@H]1OC(=O)C[C@H](O)C*

Synonyms: 3-deoxy-alpha-D-manno-oct-2-ulopyranosyl-(2->4)-3-deoxy-alpha-D-manno-oct-2-ulopyranosyl-(2->6)-2-deoxy-2-{[(3R)-3-(acyloxy)acyl]amino}-3-O-[(3R)-3-hydroxyacyl]-4-O-phospho-beta-D-glucopyranosyl-(1->6)-2-deoxy-3-O-[(3R)-3-hydroxyacyl]-2-{[(3R)-3-hydroxyacyl]amino}-1-O-phosphono-alpha-D-glucopyranose

MetaCyc Kdo-2-4-Kdo-2-6-acyl-Lipid-IVA

Formed in:
- an alpha-Kdo-(2->4)-alpha-Kdo-(2->6)-[lipid IVA] + a fatty acyl-[acyl-carrier protein] <=> ACP + an alpha-Kdo-(2->4)-alpha-Kdo-(2->6)-(acyl)-[lipid IVA] (rxn57726)
Consumed in:
- an alpha-Kdo-(2->4)-alpha-Kdo-(2->6)-(acyl)-[lipid IVA] + a fatty acyl-[acyl-carrier protein] <=> ACP + an alpha-Kdo-(2->4)-alpha-Kdo-(2->6)-(acyl)2-[lipid IVA] (rxn58004)